Organism: Plasmodium falciparum 3D7
Source: Malaria Parasite Metabolic Pathways (MPMP)

Roles in the map and the genes that fill them:
- PF3D7_1023900
- PF3D7_0513600
- PF3D7_1433500
- PF3D7_1362200: RuvB-like helicase 3
- PF3D7_1224300: polyadenylate-binding protein 1, putative
- PF3D7_1417800: DNA replication licensing factor MCM2
- PF3D7_1241700: replication factor C subunit 4, putative
- PF3D7_1468700
- PF3D7_1368800: DNA repair endonuclease XPF, putative
- PF3D7_0415500: nuclear cap-binding protein subunit 2, putative
- PF3D7_1347500: DNA/RNA-binding protein Alba 4
- PF3D7_0814200: DNA/RNA-binding protein Alba 1
- PF3D7_1346300
- PF3D7_1006200: DNA/RNA-binding protein Alba 3
- PF3D7_1202000: ATP-dependent DNA/RNA helicase PSH2
- PF3D7_1454000: RNA-binding protein, putative
- PF3D7_1307600: DNA-directed RNA polymerase subunit alpha, putative
- PF3D7_0605100
- PF3D7_1110400: RNA-binding protein, putative
- PF3D7_0503300: serine/arginine-rich splicing factor 12
- PF3D7_1014600: transcriptional coactivator ADA2
- PF3D7_0303300: DNA-directed RNA polymerases I, II, and III subunit RPABC2, putative
- PF3D7_1107800: AP2 domain transcription factor, putative
- PF3D7_1357100: elongation factor 1-alpha
- PF3D7_1338300: elongation factor 1-gamma, putative
- PF3D7_1130200: 60S ribosomal protein P0
- PF3D7_1428600: peptide chain release factor 1
- PF3D7_0913200: elongation factor 1-beta
- PF3D7_1357000: elongation factor 1-alpha
- PF3D7_1365900: ubiquitin-60S ribosomal protein L40
- PF3D7_1465900: 40S ribosomal protein S3
- PF3D7_1212700: eukaryotic translation initiation factor 3 subunit A, putative
- PF3D7_1204300: eukaryotic translation initiation factor 5A
- PF3D7_1358800: 40S ribosomal protein S15
- PF3D7_1341200: 60S ribosomal protein L18, putative
- PF3D7_1007900: eukaryotic translation initiation factor 3 subunit d, putative
- PF3D7_1126000: threonine--tRNA ligase
- PF3D7_1424100: 60S ribosomal protein L5, putative
- PF3D7_1351400: 60S ribosomal protein L17, putative
- PF3D7_1015200: cysteine--tRNA ligase, putative
- PF3D7_0918300
- PF3D7_0818900: PfHsp70-1
- PF3D7_0628100: hect domain-containing protein 1, putative
- PF3D7_0917900: PfHsp70-2
- PF3D7_1015600: heat shock protein 60
- PF3D7_0517400: FACT complex subunit SPT16, putative
- PF3D7_0818200: 14-3-3 protein
- PF3D7_0424500: serine/threonine protein kinase, FIKK family
- PF3D7_1116800
- PF3D7_0708400: heat shock protein 90
- PF3D7_1232100: 60 kDa chaperonin
- PF3D7_1211800: polyubiquitin
- PF3D7_1211400
- PF3D7_1407900: plasmepsin I
- PF3D7_0915100: SUMO-conjugating enzyme UBC9
- PF3D7_0217500: Calcium-dependent protein kinases; CDPK1
- PF3D7_1356800: serine/threonine protein kinase ark3, putative
- PF3D7_0925400: protein phosphatase-beta
- PF3D7_1438400: metacaspase-2
- PF3D7_0708800
- PF3D7_1464600: serine/threonine protein phosphatase uis2, putative
- PF3D7_1473200: DnaJ protein, putative
- PF3D7_1323300: acetyltransferase, GNAT family, putative
- PF3D7_0624600: iswi chromatin-remodeling complex atpase
- PF3D7_1325100: phosphoribosylpyrophosphate synthetase
- PF3D7_1128300: ATP-dependent 6-phosphofructokinase
- PF3D7_0215300: acyl-CoA synthetase
- PF3D7_1442500
- PF3D7_1469600: acetyl-coa carboxylase
- PF3D7_1441400: FACT complex subunit SSRP1, putative
- PF3D7_0711500
- PF3D7_1117700: GTP-binding nuclear protein RAN/TC4
- PF3D7_0414000
- PF3D7_1203700: nucleosome assembly protein
- PF3D7_1118500: nucleolar protein 56, putative
- PF3D7_0303000: N-ethylmaleimide-sensitive fusion protein
- PF3D7_0528100
- PF3D7_1432800: hp12 protein homolog, putative
- PF3D7_0532400: lysine-rich membrane-associated PHISTb protein
- PF3D7_0114000
- PF3D7_1201100: RESA-like protein with PHIST and DnaJ domains; MEC domain-containing protein
- PF3D7_0500800
- PF3D7_1149000
- PF3D7_0202000
- PF3D7_0935900: ring-exported protein 1
- PF3D7_1353200: membrane associated histidine-rich protein 2
- PF3D7_0113000: glutamic acid-rich protein
- PF3D7_1240300: erythrocyte membrane protein 1, PfEMP1
- PF3D7_0830500: tryptophan/threonine-rich antigen sporozoite and liver stage tryptophan-rich protein, putative
- PF3D7_0421100: erythrocyte membrane protein 1, PfEMP1
- PF3D7_0632500: erythrocyte membrane protein 1, PfEMP1
- PF3D7_0831600: cytoadherence linked asexual protein 8
- PF3D7_1200100: erythrocyte membrane protein 1, PfEMP1
- PF3D7_0420700: erythrocyte membrane protein 1, PfEMP1
- PF3D7_0712800: erythrocyte membrane protein 1, PfEMP1
- PF3D7_1201000: Plasmodium exported protein (PHISTb), unknown function
- PF3D7_0702500: Plasmodium exported protein, unknown function
- PF3D7_0532300: Plasmodium exported protein (PHISTb), unknown function
- PF3D7_0801000: Plasmodium exported protein PHISTc
- PF3D7_1353100: Plasmodium exported protein, unknown function
- PF3D7_0731300: Plasmodium exported protein (PHISTb), unknown function
- PF3D7_0201600
- PF3D7_0402100
- PF3D7_0730900: EMP1-trafficking protein
- PF3D7_1302000: EMP1-trafficking protein
- PF3D7_1476300: Plasmodium exported protein (PHISTb), unknown function
- PF3D7_0929400: high molecular weight rhoptry protein 2
- PF3D7_1016300: glycophorin binding protein
- PF3D7_0102200: ring-infected erythrocyte surface antigen
- PF3D7_1366400: rhoptry protein RHOP148
- PF3D7_0302200: cytoadherence linked asexual protein 3.2
- PF3D7_0220800
- PF3D7_0302500
- PF3D7_1410400: rhoptry-associated protein 1
- PF3D7_1246200: actin I
- PF3D7_1008700: tubulin beta chain
- PF3D7_0206800: merozoite surface protein 2
- PF3D7_0935800: cytoadherence linked asexual protein 9
- PF3D7_0918000: glideosome-associated protein 50 secreted acid phosphatase
- PF3D7_0905300: dynein heavy chain, putative
- PF3D7_1011800: PRE-binding protein
- PF3D7_1250100: osmiophilic body protein g377
- PF3D7_0523000
- PF3D7_0415000: ATPase get3, putative, Get3
- PF3D7_0905100
- PF3D7_0810200: ABC1 family, putative, ABCK1
- PF3D7_1439300: SAD1/unc domain-containing protein, putative

This is the pathway Phosphopoteome - Wu et al, 2009

Category: Biochemistry > Post-translational - Single amino acid modification
